Organism: Nocardioides sp. (strain ATCC BAA-499 / JS614)

Sub-pathway: L-kynurenine from L-tryptophan
Step 1 of 2: Tryptophan 2,3-dioxygenase, gene kynA (Noca_1224), UniProt A1SG03, EC 1.13.11.11
  L-tryptophan + O2 = N-formyl-L-kynurenine [RHEA:24536]
  Cofactors: heme
  Function: Heme-dependent dioxygenase that catalyzes the oxidative cleavage of the L-tryptophan (L-Trp) pyrrole ring and converts L-tryptophan to N-formyl-L-kynurenine. Catalyzes the oxidative cleavage of the indole moiety.
  Evidence for the pathway: by sequence model

Pathway: L-tryptophan degradation via kynurenine pathway (amino-acid degradation) in Nocardioides sp. (strain ATCC BAA-499 / JS614).
